SERTAD4: innate immunity interactions
Curated in InnateDB. Organism: Homo sapiens.

- ZNF645 interacts with SERTAD4 (physical association). anti tag coimmunoprecipitation, epithelial cell, embryonic kidney cell line, PMID 26186194